Left side:
- N(omega)-methyl-L-arginine [(2S)-2-ammonio-5-{[iminio(methylamino)methyl]amino}pentanoate]: CHEBI:114953; formula C7H17N4O2, charge 1; SMILES CNC(=[NH2+])NCCC[C@H]([NH3+])C(=O)[O-]
- glyoxylate: CHEBI:36655; formula C2HO3, charge -1; SMILES O=CC(=O)[O-]
Right side:
- 5-(3-methylguanidino)-2-oxopentanoate: CHEBI:197314; formula C7H13N3O3, charge 0; SMILES CNC(=[NH2+])NCCCC(=O)C(=O)[O-]
- glycine [glycine zwitterion]: CHEBI:57305; formula C2H5NO2, charge 0; SMILES [NH3+]CC(=O)[O-]
Reaction SMILES (left to right): CNC(=[NH2+])NCCC[C@H]([NH3+])C(=O)[O-].[H]C(=O)C(=O)[O-]>>CNC(=[NH2+])NCCCC(=O)C(=O)[O-].[NH3+]CC(=O)[O-]
Status: approved, chemically balanced.

Enzymes curated in Swiss-Prot (5 proteins, 5 organisms):
- Rattus norvegicus (Rat): Agxt2, Alanine--glyoxylate aminotransferase 2, mitochondrial (Q64565; experimental; PMID:2123486)
- Bos taurus (Bovine): AGXT2, Alanine--glyoxylate aminotransferase 2, mitochondrial (Q17QF0; by similarity)
- Homo sapiens (Human): AGXT2, Alanine--glyoxylate aminotransferase 2, mitochondrial (Q9BYV1; by similarity)
- Mus musculus (Mouse): Agxt2, Alanine--glyoxylate aminotransferase 2, mitochondrial (Q3UEG6; by similarity)
- Pongo abelii (Sumatran orangutan) (Pongo pygmaeus abelii): AGXT2, Alanine--glyoxylate aminotransferase 2, mitochondrial (Q5RFA3; by similarity)

Literature: PMID:2123486

These participants make up RHEA:77323: N(omega)-methyl-L-arginine + glyoxylate = 5-(3-methylguanidino)-2-oxopentanoate + glycine
